a 1,2-diacyl-sn-glycerol (cpd39599) in ModelSEED biochemistry

formula C5H6O5R2, charge 0; SMILES *C(=O)OC[C@H](CO)OC(*)=O

Synonyms: 1,2-diacyl-sn-glycerols

ChEBI 17815

Formed in:
- H2O + a 1,2-diacyl-sn-glycero-3-phosphocholine <=> H+ + Phosphocholine + a 1,2-diacyl-sn-glycerol (rxn48630)
- D-Glucosaminylphosphatidylinositol <=> 6-(alpha-D-Glucosaminyl)-1D-myo-inositol 1,2-cyclic phosphate + a 1,2-diacyl-sn-glycerol (rxn48900)
- 2 a 1,2-diacyl-3-O-(beta-D-galactosyl)-sn-glycerol <=> CPD-10363 + a 1,2-diacyl-sn-glycerol (rxn49021)
- L-1-phosphatidyl-inositols <=> D-myo-Inositol 1,2-cyclic phosphate + a 1,2-diacyl-sn-glycerol (rxn49116)
- an N-acylsphing-4-enine + a 1,2-diacyl-sn-glycero-3-phosphocholine <=> Sphingomyelin + a 1,2-diacyl-sn-glycerol (rxn49223)
- kdo2-lipid a + a 1,2-diacyl-sn-glycero-3-phosphoethanolamine <=> a 1,2-diacyl-sn-glycerol + 7-O-[2-aminoethoxy(hydroxy)phosphoryl]-alpha-Kdo-(2->4)-alpha-Kdo-(2->6)-lipid A (rxn49636)
- H2O + a 1,2-diacyl-sn-glycero-3-phosphate <=> Phosphate + a 1,2-diacyl-sn-glycerol (rxn49793)
- a 2-acylglycerol + a 1,2-diacyl-sn-glycero-3-phosphocholine <=> a 1,2-diacyl-sn-glycerol + a 1-acyl-sn-glycero-3-phosphocholine (rxn50103)
- a 2-acylglycerol + a 1,2-diacyl-sn-glycero-3-phosphoethanolamine <=> a 1,2-diacyl-sn-glycerol + a 1-acyl-sn-glycero-3-phosphoethanolamine (rxn50104)
- 1-Acyl-sn-glycerols + a 1,2-diacyl-sn-glycero-3-phosphocholine <=> a 1,2-diacyl-sn-glycerol + a 1-acyl-sn-glycero-3-phosphocholine (rxn50105)
- 1-Acyl-sn-glycerols + a 1,2-diacyl-sn-glycero-3-phosphoethanolamine <=> a 1,2-diacyl-sn-glycerol + a 1-acyl-sn-glycero-3-phosphoethanolamine (rxn50106)
- H2O + Phosphatidylglycerol <=> H+ + Glycerol-3-phosphate + a 1,2-diacyl-sn-glycerol (rxn50114)
- a 2-acylglycerol + an acyl-CoA <=> CoA + a 1,2-diacyl-sn-glycerol (rxn50119)
- H2O + Phosphatidylinositol-4,5-bisphosphate <=> H+ + Ins(1,4,5)P3 + a 1,2-diacyl-sn-glycerol (rxn50149)
- H2O + a triacyl-sn-glycerol <=> Carboxylic acid + a 1,2-diacyl-sn-glycerol (rxn50162)
- Ceramide II + L-1-phosphatidyl-inositols <=> a 1,2-diacyl-sn-glycerol + an N-acyl-(4R)-4-hydroxysphinganine-1-phosphoinositol (rxn50192)
- L-1-phosphatidyl-inositols + an N-acylsphinganine <=> Inositolphosphoryl-Ceramides + a 1,2-diacyl-sn-glycerol (rxn50193)
- L-1-phosphatidyl-inositols + Cer(d18:0/26:0) <=> IPC-1 (C26) + a 1,2-diacyl-sn-glycerol (rxn50228)
- L-1-phosphatidyl-inositols + Cer(d18:0/24:0) <=> IPC-1 (C24) + a 1,2-diacyl-sn-glycerol (rxn50229)
- L-1-phosphatidyl-inositols + N-(2-hydroxyhexacosanoyl)-sphinganine <=> IPC-2' (C26) + a 1,2-diacyl-sn-glycerol (rxn50230)
- a 1,2-diacyl-sn-glycero-3-phosphocholine + N-acyl-15-methylhexadecasphing-4-enine <=> a 1,2-diacyl-sn-glycerol + N-acyl-15-methylhexadecasphing-4-enine-1-phosphocholine (rxn50289)
- a 1,2-diacyl-sn-glycero-3-phosphocholine + N-acyl-4-hydroxy-15-methylhexadecasphinganine <=> a 1,2-diacyl-sn-glycerol + N-acyl-4-hydroxy-15-methylhexadecasphinganine-1-phosphocholine (rxn50324)
- an N-acylsphing-4-enine + a 1,2-diacyl-sn-glycero-3-phosphoethanolamine <=> Ceramide phosphoethanolamine + a 1,2-diacyl-sn-glycerol (rxn50464)
- 1-Acyl-sn-glycerols + an acyl-CoA <=> CoA + a 1,2-diacyl-sn-glycerol (rxn50817)
- a 1,2-diacyl-sn-glycerol [inside] <=> a 1,2-diacyl-sn-glycerol [outside] (rxn51050)
- 2 1-Acyl-sn-glycerols <=> Glycerol + a 1,2-diacyl-sn-glycerol (rxn51076)
- C16 dihydroceramide + a 1,2-diacyl-sn-glycero-3-phosphocholine <=> a 1,2-diacyl-sn-glycerol + N-hexadecanoyl-sphinganine-1-phosphocholine (rxn51442)
- C16 dihydroceramide + a 1,2-diacyl-sn-glycero-3-phosphoethanolamine <=> a 1,2-diacyl-sn-glycerol + N-hexadecanoyl-sphinganine-1-phosphoethanolamine (rxn51486)
- an N-acylsphinganine + a 1,2-diacyl-sn-glycero-3-phosphoethanolamine <=> a 1,2-diacyl-sn-glycerol + an N-acylsphinganine-1-phosphoethanolamine (rxn51487)
- a 1,2-diacyl-sn-glycero-3-phosphocholine + N-hexadecanoyl-(4R)-hydroxysphinganine <=> a 1,2-diacyl-sn-glycerol + N-hexadecanoyl-(4R)-hydroxysphinganine-phosphocholine (rxn51488)
- a 1,2-diacyl-sn-glycero-3-phosphoethanolamine + N-hexadecanoyl-(4R)-hydroxysphinganine <=> a 1,2-diacyl-sn-glycerol + N-hexadecanoyl-(4R)-hydroxysphinganine-1-phosphoethanolamine (rxn51489)
- Ceramide II + a 1,2-diacyl-sn-glycero-3-phosphoethanolamine <=> a 1,2-diacyl-sn-glycerol + an N-acyl-(4R)-4-hydroxysphinganine-1-phosphoethanolamine (rxn51490)
- Ceramide II + a 1,2-diacyl-sn-glycero-3-phosphocholine <=> a 1,2-diacyl-sn-glycerol + an N-acyl-(4R)-4-hydroxysphinganine-phosphocholine (rxn51491)
- H2O + L-1-phosphatidyl-inositols <=> H+ + Inositol 1-phosphate + a 1,2-diacyl-sn-glycerol (rxn51742)
- an N-acylsphinganine + a 1,2-diacyl-sn-glycero-3-phosphocholine <=> a 1,2-diacyl-sn-glycerol + an N-acylsphinganine-1-phosphocholine (rxn51949)
- H+ + Diphosphoryl hexaacyl lipid A + a 1,2-diacyl-sn-glycero-3-phosphoethanolamine <=> Lipid-A-1-2-aminoethyl-PP + a 1,2-diacyl-sn-glycerol (rxn52366)
- H+ + Diphosphoryl hexaacyl lipid A + a 1,2-diacyl-sn-glycero-3-phosphoethanolamine <=> Lipid-A-4prime-2-aminoethyl-PP + a 1,2-diacyl-sn-glycerol (rxn52367)
- H+ + Lipid-A-1-2-aminoethyl-PP + a 1,2-diacyl-sn-glycero-3-phosphoethanolamine <=> Lipid-A-1-4prime-2-aminoethyl-PP + a 1,2-diacyl-sn-glycerol (rxn52368)
- kdo2-lipid iva + a 1,2-diacyl-sn-glycero-3-phosphoethanolamine <=> phosphatidylethanolamine-KDO2-lipidA + a 1,2-diacyl-sn-glycerol (rxn52369)
- H2O + SQDG <=> 6-sulfo-alpha-D-quinovose + a 1,2-diacyl-sn-glycerol (rxn52808)
- H+ + lipid A + a 1,2-diacyl-sn-glycero-3-phosphoethanolamine <=> lipid A 4'-(2-aminoethyl diphosphate) + a 1,2-diacyl-sn-glycerol (rxn53201)
- H+ + lipid A + a 1,2-diacyl-sn-glycero-3-phosphoethanolamine <=> lipid A 1-(2-aminoethyl diphosphate) + a 1,2-diacyl-sn-glycerol (rxn53202)
- L-1-phosphatidyl-inositols + an N-acyl-sphingoid base <=> a 1,2-diacyl-sn-glycerol + an inositol-1-phosphoceramide (rxn53923)
- L-1-phosphatidyl-inositols + a mannosylinositol-1-phospho-N-acyl-sphingoid base <=> a 1,2-diacyl-sn-glycerol + an inositol phosphomannosylnositol-1-phospho-N-acylsphingoid base (rxn53927)
- L-1-phosphatidyl-inositols + a mannosylinositol-1-phospho-N-(2-hydroxyacyl)-4R-hydroxysphingoid base <=> a 1,2-diacyl-sn-glycerol + an inositol phosphomannosylnositol-1-phospho-N-(2-hydroxyacyl)-4R-hydroxysphingoid base (rxn53928)
- L-1-phosphatidyl-inositols + an N-(2R-hydroxy-very-long-chain fatty acyl)-(R)-4-hydroxysphingoid base <=> a 1D-myo-inositol-1-phospho-N-[(R)-2-hydroxy-very-long-chain fatty acyl]-(R)-4-hydroxysphingoid base + a 1,2-diacyl-sn-glycerol (rxn55709)
- L-1-phosphatidyl-inositols + an alpha-D-mannosyl-(1<->6)-1D-myo-inositol-1-phospho-N-[(R)-2-hydroxy-very-long-chain fatty acyl]-(R)-4-hydroxysphingoid base <=> an alpha-D-mannosyl-6-(1D-myo-inositol phospho)-(1<->6)-1D-myo-inositol-1-phospho-N-[(R)-2-hydroxy-very-long-chain fatty acyl]-(R)-4-hydroxysphingoid base + a 1,2-diacyl-sn-glycerol (rxn55710)
- L-1-phosphatidyl-inositols + an N-(2-hydroxy-very-long-chain fatty acyl)-(R)-4-hydroxysphingoid base <=> an inositol-1-phospho-N-(2-hydroxy-very-long-chain fatty acyl)-4R-hydroxysphingoid base + a 1,2-diacyl-sn-glycerol (rxn55721)
- L-1-phosphatidyl-inositols + an alpha-D-mannosyl-(1<->6)-1D-myo-inositol-1-phospho-N-(2-hydroxy-very-long-chain fatty acyl)-(R)-4-hydroxysphingoid base <=> an alpha-D-mannosyl-6-(1D-myo-inositol phospho)-(1<->6)-1D-myo-inositol-1-phospho-N-(2-hydroxy-very-long-chain fatty acyl)-(R)-4-hydroxysphingoid base + a 1,2-diacyl-sn-glycerol (rxn55723)
- H+ + L-1-phosphatidyl-inositols + an alpha-D-mannosylinositol-1-phospho-N-(2-hydroxyacyl)-4R-hydroxysphingoid base <=> an inositol-1-phospho-D-mannosyl-alpha-1->6-inositol-1-phospho-N-(2-hydroxyacyl)-4R-hydroxysphingoid base + a 1,2-diacyl-sn-glycerol (rxn56066)
- L-1-phosphatidyl-inositols + an alpha-mannosylinositol-1-phosphoceramide <=> an inositol-1-phospho-alpha-mannosylinositol-1-phosphoceramide + a 1,2-diacyl-sn-glycerol (rxn56069)
Consumed in:
- ATP + a 1,2-diacyl-sn-glycerol <=> ADP + H+ + a 1,2-diacyl-sn-glycero-3-phosphate (rxn48608)
- a 1,2-diacyl-sn-glycerol + an acyl-CoA <=> CoA + a triacyl-sn-glycerol (rxn48650)
- Sterols + a 1,2-diacyl-sn-glycerol <=> Steryl-Esters + 1-Acyl-sn-glycerols (rxn48824)
- a glycerophospholipid + a 1,2-diacyl-sn-glycerol <=> a monoacylglycerophospholipid + a triacyl-sn-glycerol (rxn48879)
- UDP-D-galactopyranose + a 1,2-diacyl-sn-glycerol <=> UDP + H+ + a 1,2-diacyl-3-O-(beta-D-galactosyl)-sn-glycerol (rxn48942)
- UDP-glucose + a 1,2-diacyl-sn-glycerol <=> UDP + H+ + Glcbeta1->3acyl2Gro (rxn49128)
- H2O + a 1,2-diacyl-sn-glycerol <=> Carboxylic acid + H+ + Diacylglycerides (rxn49222)
- CTP + a 1,2-diacyl-sn-glycerol <=> H+ + CDP + a 1,2-diacyl-sn-glycero-3-phosphate (rxn49725)
- a 1,2-diacyl-sn-glycerol + a 1,2-diacyl-sn-glycero-3-phosphocholine <=> a 1-acyl-sn-glycero-3-phosphocholine + a triacyl-sn-glycerol (rxn50101)
- a 1,2-diacyl-sn-glycerol + a 1,2-diacyl-sn-glycero-3-phosphoethanolamine <=> a 1-acyl-sn-glycero-3-phosphoethanolamine + a triacyl-sn-glycerol (rxn50102)
- CDPcholine + a 1,2-diacyl-sn-glycerol <=> CMP + H+ + a 1,2-diacyl-sn-glycero-3-phosphocholine (rxn50117)
- CDPethanolamine + a 1,2-diacyl-sn-glycerol <=> CMP + H+ + a 1,2-diacyl-sn-glycero-3-phosphoethanolamine (rxn50118)
- H2O + a 1,2-diacyl-sn-glycerol <=> Carboxylic acid + a 2-acylglycerol (rxn50163)
- CDP-N-methylethanolamine + a 1,2-diacyl-sn-glycerol <=> CMP + H+ + 1,2-diacyl-sn-glycero-3-phospho-N-methylethanolamine (rxn50238)
- CDP-N-dimethylethanolamine + a 1,2-diacyl-sn-glycerol <=> CMP + H+ + 1,2-diacyl-sn-glycero-3-phospho-N,N-dimethylethanolamine (rxn50239)
- H2O + a 1,2-diacyl-sn-glycerol <=> Carboxylic acid + 1-Acyl-sn-glycerols (rxn50415)
- 1-Acyl-sn-glycerols + a 1,2-diacyl-sn-glycerol <=> Glycerol + a triacyl-sn-glycerol (rxn51077)
- UDP-glucose + a 1,2-diacyl-sn-glycerol <=> UDP + H+ + 1,2-Diacyl-3-O-(alpha-D-glucopyranosyl)-sn-glycerol (rxn52476)
- UDP-6-sulfoquinovose + a 1,2-diacyl-sn-glycerol <=> UDP + H+ + SQDG (rxn52809)